Compound: Cembrene
KEGG compound C11893
Also called: Thunbergen; (+)-Thunbergen; (+)-Cembrene

[Properties]
- Formula: C20H32
- Exact mass: 272.2504
- Mol weight: 272.47

[Reactions]
- Geranylgeranyl diphosphate <=> Cembrene (R06321)

[Pathways]
- Diterpenoid biosynthesis (map00904)
- Biosynthesis of secondary metabolites (map01110)

[Classification]
- Lipids > PR  Prenol lipids > PR01 Isoprenoids > PR0104 C20 isoprenoids (diterpenes) > PR010419 Cembrane diterpenoids
- Phytochemical compounds > Terpenoids > Diterpenoids (C20) > Cembrenes

[Cross-references]
- CAS: 1898-13-1
- PubChem: 14055
- ChEBI: 29550
- LIPIDMAPS: LMPR0104190002
- J-GLOBAL: J14.398G
